# GPR35
Type: protein
Organism: Homo sapiens
Identifier: Q9HC97
Protein name: G protein-coupled receptor 35

Curated causal relations that act on it:
5-(2-propoxyphenyl)-2,3-dihydrotriazolo[4,5-d]pyrimidin-7-one (chemical) up-regulates the activity of GPR35 by chemical activation.
  Evidence (PMID 31160049; Homo sapiens, HEK-293A cell; Ligand-GPCR dataset): Here we systematically quantified ligand-induced interactions between 148 GPCRs and all 11 unique G alpha subunit C-termini. For each receptor, we probed chimeric G alpha subunit activation via a transforming growth factor-alpha (TGF alpha) shedding response in HEK293 cells lacking endogenous Gq/11- and G12/13- signaling.   We defined positive coupling if any member of the subfamily scored LogRAi ≥ -1 and negative coupling if all of the members scored LogRAi < -1 (Figure 3A-B). ROC analysis gives AUC = 0.78 (Figure S4A) when considering high-confidence known coupling data and suggested a threshold of LogRAi ≥ -1.0 for defining true couplings.   The score associated to this interaction has a LogRAi ≥ -1.0.